Carnitine metabolism in Pseudomonas aeruginosa (strain ATCC 15692 / DSM 22644 / CIP 104116 / JCM 14847 / LMG 12228 / 1C / PRS 101 / PAO1)

Class: Amine and polyamine metabolism

Member: L-carnitine dehydrogenase, gene cdhA (PA5386), UniProt Q9HTH8, EC 1.1.1.108
  carnitine + NAD(+) => 3-dehydrocarnitine + NADH + H(+) [RHEA:19265] PMID:24240508, PMID:4302217
  Regulation: Analogs of L-carnitine such as D-carnitine, glycine betaine and choline, are competitive inhibitors of L-carnitine oxidation.
  Location: Cytoplasm
  Evidence for the pathway: curator inference (PMID:19406895)
Member: Betainyl-CoA thioesterase, gene cdhB (PA5385), UniProt Q9HTH9, EC 3.1.2.33
  N,N,N-trimethylglycyl-CoA + H2O => glycine betaine + CoA + H(+) [RHEA:45716] PMID:24240508
  Evidence for the pathway: curator inference (PMID:19406895)
Member: 3-dehydrocarnitine:acetyl-CoA trimethylamine transferase, gene cdhC (PA5387), UniProt Q9HTH7, EC 2.3.1.317
  3-dehydrocarnitine + acetyl-CoA => N,N,N-trimethylglycyl-CoA + acetoacetate [RHEA:47044] PMID:24240508
  Cofactors: Zn(2+)
  Evidence for the pathway: curator inference (PMID:19406895)
